# Ethynerone (USAN/INN)
KEGG drug D04093

[Properties]
* Formula: C20H23ClO2
* Exact mass: 330.1387
* Mol weight: 330.85

[Efficacy]
* Contraceptive

[Comment]
* Progestin

[Cross-references]
* CAS: 3124-93-4
* PubChem: 47206046
* LigandBox: D04093
* J-GLOBAL: J7.682A
